Cinacalcet
Homo sapiens, Comparative Toxicogenomics Database, MeSH D000069449

Cinacalcet results in decreased activity of protein:
- CYP2D6 (PMID 16680561)
- KCNH2 (PMID 28551711)

Cinacalcet results in decreased expression of protein:
- PTH (PMID 17060004)

Interactions in context:
- [Cinacalcet co-treated with Vitamin D] results in decreased expression of PTH protein (PMID 22118402)

Effects on cell and tissue processes:
- [Cinacalcet co-treated with Vitamin D] results in increased calcium ion homeostasis, in Serum (PMID 22118402)
- Cinacalcet results in decreased regulation of blood pressure, in Cardiovascular System (PMID 19715927)
- [Cinacalcet co-treated with Vitamin D] affects regulation of phosphorus metabolic process, in Serum (PMID 22118402)
- [[Cinacalcet co-treated with Vitamin D] affects regulation of phosphorus metabolic process] which results in decreased abundance of Phosphorus, in Serum (PMID 22118402)
